Category: Cytidine and deoxycytidylate deaminase
Organism: Homo sapiens
Source: UniProt family, family

Members (16):
ADAT2, ADAT3, AICDA, APOBEC1, APOBEC2, APOBEC3A, APOBEC3B, APOBEC3C, APOBEC3D, APOBEC3F, APOBEC3G, APOBEC3H, APOBEC4, CDA, CDADC1, DCTD